# Niacinamide ascorbate Drug Metabolism (SMP0130620)

Organism: Homo sapiens
Category: Metabolite Pathway / Metabolic

## Proteins
Solute carrier organic anion transporter family member 1B1 (SLCO1B1, Q9Y6L6)

## Compounds and other labels in the diagram
Liver; Niacinamide

## Description
Niacinamide ascorbate is a drug that is not metabolized by the human body as determined by current research and biotransformer analysis. Niacinamide ascorbate passes through the liver and is then excreted from the body mainly through the kidney.

## References
PMID 29126136, PMID 10358072, PMID 10601278, PMID 10644574